TRK 820
organism not stated, Comparative Toxicogenomics Database, MeSH C111212

Interactions in context:
- TRK 820 binds to and results in increased activity of OPRK1 protein (PMID 16919318, 19686730, 22742909)
